HECTD1: innate immunity interactions
Curated in InnateDB. Organism: Homo sapiens.

- ZNHIT3 interacts with HECTD1 (physical association). anti tag coimmunoprecipitation, epithelial cell, embryonic kidney cell line, PMID 26186194